Pathway figure: The HGF/Met-FOXM1 positive feedback loop
Paper: HGF/Met and FOXM1 Form a Positive Feedback Loop and Render Pancreatic Cancer Cells Resistance to Met Inhibition and Aggressive Phenotypes. Jiujie Cui, et al. Oncogene. 2016 Sep 8;35(36):4708-4718. PMC4985506, F7
Automatic matches of the figure's words to Homo sapiens gene names (unchecked): HGF, STAT3, FOXM1, CCND1, CCNB1

Caption: A model of the HGF/Met-FOXM1 positive feedback loop. FOXM1 transcriptionally regulated the expression of Met, activated HGF/Met signaling, and stimulated the expression and transcriptional activity of FOXM1 via the RAS/ERK1/2, PI3K/AKT, and STAT3 signaling pathways, and the HGF/Met-FOXM1 positive feedback loop promoted PDA growth and resistance to Met inhibition. Treatment with HGF/Met signaling inhibitor, Met-specific siRNA (siMet), the FOXM1 inhibitor, or RAS/ERK1/2, PI3K/AKT, and STAT3 signaling pathway inhibitors abolished the positive feedback loop.
